MNXR170791: reaction in the MetaNetX namespace

Reaction: apo-[corrinoid adenosyltransferase] + adenosylcob(III)alamin + triphosphate = cob(I)alamin-[corrinoid adenosyltransferase] + ATP
Not balanced or not checked.
Compounds:
- apo-[corrinoid adenosyltransferase] (MNXM1090955; rheaG:14743)
- adenosylcob(III)alamin (MNXM1104551; chebi:18408), C72H100CoN18O17P, charge 0, SMILES CC1=CC2=C(C=C1C)[N+]1=CN2[C@H]2O[C@H](CO)[C@@H](OP(=O)([O-])O[C@H](C)CNC(=O)CC[C@@]3(C)C4=C(C)C5=[N+]6C(=CC7=[N+]8C(=C(C)C9=[N+]%10[C@@](C)([C@@H]([C@@H]3CC(N)=O)N4[Co-3]168%10C[C@H]1O[C@@H](N3C=NC4=C3N=CN=C4N)[C@H](O)[C@@H]1O)[C@@](C)(CC(N)=O)[C@@H]9CCC(N)=O)[C@@](C)(CC(N)=O)[C@@H]7CCC(N)=O)C(C)(C)[C@@H]5CCC(N)=O)[C@H]2O
- triphosphate (MNXM332; chebi:18036), O10P3, charge -5, SMILES O=P([O-])([O-])OP(=O)([O-])OP(=O)([O-])[O-]
- cob(I)alamin-[corrinoid adenosyltransferase] (MNXM1090956; rheaG:14744)
- ATP (MNXM3; chebi:30616), C10H12N5O13P3, charge -4, SMILES NC1=NC=NC2=C1N=CN2[C@@H]1O[C@H](COP(=O)([O-])OP(=O)([O-])OP(=O)([O-])[O-])[C@@H](O)[C@H]1O

The same reaction in each source database:
- Rhea 56796: cob(I)alamin-[corrinoid adenosyltransferase] + ATP = apo-[corrinoid adenosyltransferase] + adenosylcob(III)alamin + triphosphate
